Candidate Homo sapiens genes, from OCR of the figure and alias matching: EGFR, BAD, BAX

Caption: The intrinsic pathway is deregulated in cancer. A wide range of stresses activate the intrinsic pathway in mammalian cells, which is regulated by the Bcl-2 family. The death signals initiated by various stresses are first transmitted through the BH3-only proteins that are activated through transcriptional or posttranslational modifications as shown by several examples. Inhibition of the anti-apoptotic Bcl-2 family members by BH3-only proteins leads to activation of Bax/Bak, subsequent mitochondrial dysfunction, and cytosolic release of apoptogenic proteins such as cytochrome c (Cyto c) and SMAC/Diablo. Following disruption of mitochondrial integrity, a caspase activation cascade is triggered to execute cell death irreversibly. tBid links the extrinsic pathway to the intrinsic pathway and mitochondria. Common genetic or epigenetic alterations (*) in both anti-apoptotic proteins (rectangle) and pro-apoptotic proteins (ellipse) are found in cancer.
Paper: Mitochondrial signaling in cell death via the Bcl-2 family. Brian Leibowitz, et al. Cancer Biol Ther. ;9(6):417-422. PMC2874116, F2
Pathway figure: Intrinsic pathway is deregulated in cancer
